# mmu-miR-669a-3-3p

Organism: Mus musculus
Source: miRTarBase
Content: experimentally tested microRNA to target interactions; genes are those of the organism named

Weak evidence from HITS-CLIP, PMID 21258322 (4):
Chmp1b2, Gm7616, Zfp37, Zfp994

Weak evidence from HITS-CLIP, PMID 23597149 (1):
Cry2

Weak evidence from HITS-CLIP, PMID 25083871 (11):
- Rnf11 (ring finger protein 11)
- Ccdc82 (coiled-coil domain containing 82)
- Wdfy3 (WD repeat and FYVE domain containing 3)
- Kras (Kras proto-oncogene, GTPase)
- Shh (sonic hedgehog signaling molecule)
- Nat8f4 (N-acetyltransferase 8 (GCN5-related) family member 4)
- Sipa1l1 (signal-induced proliferation-associated 1 like 1)
- Csde1 (cold shock domain containing E1, RNA binding)
- Cd47 (CD47 antigen (Rh-related antigen, integrin-associated signal transducer))
- Arrdc3 (arrestin domain containing 3)
- Nat8f2 (N-acetyltransferase 8 (GCN5-related) family member 2)
